Pathway: S-adenosyl-L-methionine biosynthesis
Organism: Streptococcus pneumoniae serotype 2 (strain D39 / NCTC 7466)

Class: Amino-acid biosynthesis

Sub-pathway: S-adenosyl-L-methionine from L-methionine
Step 1 of 1: S-adenosylmethionine synthase, gene metK (SPD_0664), UniProt Q04LE0, EC 2.5.1.6
  L-methionine + ATP + H2O = S-adenosyl-L-methionine + phosphate + diphosphate [RHEA:21080]
  Cofactors: Mg(2+), K(+)
  Location: Cytoplasm
  Evidence for the pathway: by sequence model
